Relations of Homo sapiens ZNF670 in Comparative Toxicogenomics Database, through Pathway Commons
Gene-to-gene relations here were derived automatically, often by joining two papers through a shared chemical. They need not mean that one gene acts on the other.

ZNF670 is affected by 1-fluoro-2,4-dinitrobenzene [PMID 23999411]; 4-(ethoxymethylene)-2-phenyloxazol-5-one [PMID 23999411]; CGP 52608 [PMID 28238834]; N(alpha)-methyl-L-tryptophan [PMID 31054353]; Resveratrol [PMID 23557933]; aflatoxin M1 [PMID 30928695]; all-trans-retinoic acid [PMID 21934132]; avobenzone [PMID 31016361]; benzo[a]pyrene [PMID 27901495]; bisphenol A [PMID 29275510]; butanal [PMID 26079696]; cadmium dichloride [PMID 26472689]; cisplatin [PMID 27392435]; copper(II) sulfate [PMID 19549813]; formaldehyde [PMID 20655997]; hydroquinone O-beta-D-glucopyranoside [PMID 17103032]; methyl methanesulfonate [PMID 23649840]; methylmercury chloride [PMID 23179753, 27188386]; sunitinib [PMID 31533062]; vorinostat [PMID 27188386].
ZNF670 is in a complex with RORA.